# N-acyl-D-glutamate deacylase
KEGG ortholog K01461
EC: 3.5.1.82

## Functional classification
  KEGG Orthology (KO) > Not Included in Pathway or Brite > Unclassified: metabolism > Enzymes with EC numbers
  Enzymes > 3. Hydrolases > 3.5  Acting on carbon-nitrogen bonds, other than peptide bonds > 3.5.1  In linear amides > 3.5.1.82  N-acyl-D-glutamate deacylase

## Cross-references
  GO: 0047421

## References
  Wakayama M et al. Cloning and sequencing of a gene encoding D-aminoacylase from Alcaligenes xylosoxydans subsp. xylosoxydans A-6 and expression of the gene in Escherichia coli. Biosci Biotechnol Biochem 59:2115-9 (1995) PMID:8541651
